Organism: Homo sapiens
Specific function: Transcriptional repressor. May modulate BMP and TGF-beta signal transduction, through its interaction with SMAD proteins.
Domains: KRAB; (PF01352), zf-C2H2 (PF00096)

## Pathways
Herpes simplex virus 1 infection (map05168)

## Associated metabolites
TGF-beta

## Gene Ontology
Biological process: negative regulation of transcription from RNA polymerase II promoter; regulation of transcription from RNA polymerase II promoter; BMP signaling pathway
Cellular component: nucleus
Molecular function: zinc ion binding; DNA binding; RNA polymerase II core promoter proximal region sequence-specific DNA binding; DNA-binding transcription factor activity, RNA polymerase II-specific

## References
PMID 15489334, PMID 28112733, PMID 12370310, PMID 2106481

Protein: Zinc finger protein 8 (gene ZNF8, UniProt P17098, HMDBP14495); also called Zinc finger protein HF.18